Pathway figure: Direct and indirect pathways for Asn and Asn-tRNAAsnsynthesis
Paper: Riboswitch (T-box)-mediated Control of tRNA-dependent Amidation in Clostridium acetobutylicum Rationalizes Gene and Pathway Redundancy for Asparagine and Asparaginyl-tRNAAsn Synthesis. Nizar Y. Saad, et al. J Biol Chem. 2012 Jun 8;287(24):20382-20394. PMC3370219, F1

Caption: Direct and indirect pathways for Asn and Asn-tRNAAsnsynthesis. A, schematic representation of the direct pathway of Asn-tRNAAsnsynthesis. AspRS1, bacterial-like aspartyl-tRNA synthetase. B, schematic representation of the indirect pathway that usually compensates for the absence (red cross) of AsnRS or AS. AspRS2, archaeal-like non-discriminating aspartyl-tRNA synthetase. C, increase in the number of protein partners when the indirect pathway is used, especially in the case of Cac. Based on the bacterium gene content, there is triplication in AspRSs (AspRS2o, AspRS2, and AspRS1) and duplication in GatCABs (GatCABo and GatCAB). Cac also encodes for two truncated asparagine synthetases (AsnB), Nt-AS and Ct-AS. D, schematic representation of the operon organization of aspS2ogatCABo regulated at the transcriptional level by the NT-box. The latter is found at the 5′-UTR of the operon. Asn may come from other sources than asparagine synthetase-dependent amidation of Asp.
